# Cytochrome b-c1 complex subunit 7 (QCR7, YDR529C, UniProt P00128); also called Complex III subunit 7, Complex III subunit VII, Ubiquinol-cytochrome c reductase c reductase complex 14 kDa protein

Organism: Saccharomyces cerevisiae S288C
Location: Mitochondrion inner membrane
General function: Involved in protein binding
Specific function: Component of the ubiquinol-cytochrome c reductase complex (complex III or cytochrome b-c1 complex), which is part of the mitochondrial respiratory chain that generates an electrochemical potential coupled to ATP synthesis. The complex couples electron transfer from ubiquinol to cytochrome c. QCR7 is involved in redox-linked proton pumping

## Gene Ontology
Function: monovalent inorganic cation transmembrane transporter activity; hydrogen ion transmembrane transporter activity; ubiquinol-cytochrome-c reductase activity; transporter activity; transmembrane transporter activity; substrate-specific transmembrane transporter activity; ion transmembrane transporter activity; cation transmembrane transporter activity; inorganic cation transmembrane transporter activity
Process: generation of precursor metabolites and energy; electron transport chain; respiratory electron transport chain; mitochondrial electron transport, ubiquinol to cytochrome c; metabolic process; cellular metabolic process

## References
PMID 6319130, PMID 9169867, PMID 14562106, PMID 10873857, PMID 11880631, PMID 12782631